MNXR147731: urate-3-ribonucleoside:phosphate D-ribosyltransferase

Reaction: alpha-D-ribose 1-phosphate (MNXM1103205) + urate (MNXM1105965) = Urate-3-ribonucleoside (MNXM1103374) + H(+) (MNXM1) + phosphate (MNXM9)
Mass and charge balanced.
Compounds:
- alpha-D-ribose 1-phosphate (MNXM1103205; chebi:57720), C5H9O8P, charge -2, SMILES O=P([O-])([O-])O[C@H]1O[C@H](CO)[C@@H](O)[C@H]1O
- urate (MNXM1105965; chebi:17775), C5H4N4O3, charge 0, SMILES O=C1NC(=O)C2=C(N1)NC(=O)N2
- Urate-3-ribonucleoside (MNXM1103374; seedM:cpd12729), C10H11N4O7, charge -1, SMILES O=C1[N-]C2=C([O-])NC(=O)N([C@@H]3O[C@H](CO)[C@@H](O)[C@H]3O)C2=[NH+]1
- H(+) (MNXM1; mnx:PROTON), H, charge 1, SMILES [H+]
- phosphate (MNXM9; chebi:43474), HO4P, charge -2, SMILES [H]OP(=O)([O-])[O-]
EC numbers: 2.4.2.16 (urate-ribonucleoside phosphorylase)

The same reaction in each source database:
- ModelSEED rxn06205 (urate-3-ribonucleoside:phosphate D-ribosyltransferase; R02646; UAR phosphorylase; Urate-3-ribonucleoside:orthophosphate D-ribosyltransferase; urate-D-ribonucleotide:phosphate alpha-D-ribosyltransferase; urate-ribonucleotide phosphorylase; urate-ribonucleotide:phosphate D-ribosyltransferase; urate-ribonucleotide:phosphate alpha-D-ribosyltransferase): Phosphate + Urate-3-ribonucleoside = Urate + Ribose 1-phosphate
